Putative peroxiredoxin bcp (bcp, b2480, UniProt P0AE52); also called Bacterioferritin comigratory protein, Thioredoxin reductase

Organism: Escherichia coli K-12 MG1655
EC: 1.11.1.24
General function: Involved in antioxidant activity
Specific function: 2 R'-SH + ROOH = R'-S-S-R' + H(2)O + ROH

Reactions:
2 Thiol-containing reductant + ROOH <=> Oxidized thiol-containing reductant + Water + ROH
Hydrogen peroxide + Reduced Thioredoxin => 2 Water + Oxidized Thioredoxin

Metabolites:
Hydrogen peroxide; Water

Gene Ontology:
Function: antioxidant activity; catalytic activity; oxidoreductase activity
Process: cell redox homeostasis; cellular homeostasis; cellular process

References:
PMID 2016588, PMID 9278503, PMID 9537378, PMID 16738553, PMID 10644761, PMID 9298646, PMID 9205837